sintGEM: Glutathione metabolism
Organism: Sungouiella intermedia
20 reactions and 17 genes.

- ATP + L-cysteine + L-glutamate -> ADP + H+ + L-gamma-glutamyl-L-cysteine + phosphate in the cytoplasm. gamma-glutamylcysteine synthetase (EC 6.3.2.2), encoded by YJL101C.
- ATP + L-gamma-glutamyl-L-cysteine + L-glycine -> ADP + glutathione + H+ + phosphate in the cytoplasm. glutathione synthetase (EC 6.3.2.3), encoded by YOL049W.
- glutathione + L-alanine -> L-cysteinylglycine + L-gamma-glutamyl-L-alanine in the cytoplasm. g-glutamyltransferase (EC 2.3.2.2, 3.4.19.13), encoded by YLR299W.
- 2 glutathione + hydrogen peroxide <-> glutathione disulfide + 2 H2O in the cytoplasm. glutathione peridoxase (EC 1.11.1.15, 1.11.1.9), encoded by YNL229C or YIR037W or YDR513W.
- glutathione disulfide + H+ + NADPH -> 2 glutathione + NADP(+) in the cytoplasm. glutathione oxidoreductase (EC 1.8.1.7), encoded by (YDR513W and YPL091W) or (YDR098C and YPL091W).
- D-glucose 6-phosphate + NADP(+) -> 6-O-phosphono-D-glucono-1,5-lactone + H+ + NADPH in the cytoplasm. glucose 6-phosphate dehydrogenase (EC 1.1.1.49), encoded by YNL241C. PMID 2269430.
- isocitrate + NADP(+) -> 2-oxoglutarate + CO2 + NADPH in the cytoplasm. isocitrate dehydrogenase (NADP) (EC 1.1.1.42), encoded by YDL066W or YDL066W. PMID 9175438.
- 6-phospho-D-gluconate + NADP(+) -> CO2 + D-ribulose 5-phosphate + NADPH in the cytoplasm. phosphogluconate dehydrogenase (EC 1.1.1.44), encoded by YGR256W. PMID 24626.
- glutathione disulfide + H+ + NADPH -> 2 glutathione + NADP(+) in the mitochondrion. glutathione oxidoreductase (EC 1.8.1.7), encoded by YPL059W and YPL091W. PMID 14672937.
- isocitrate + NADP(+) -> 2-oxoglutarate + CO2 + NADPH in the mitochondrion. isocitrate dehydrogenase (EC 1.1.1.42), encoded by YDL066W or YDL066W. PMID 1989987, 8099357.
- isocitrate + NADP(+) -> 2-oxoglutarate + CO2 + NADPH in the peroxisome. isocitrate dehydrogenase (NADP+), peroxisomal (EC 1.1.1.42), encoded by YDL066W or YDL066W. PMID 9175438.
- H+ + ornithine -> CO2 + putrescine in the cytoplasm. ornithine decarboxylase (EC 4.1.1.17), encoded by YKL184W.
- putrescine + S-adenosylmethioninamine -> 5'-S-methyl-5'-thioadenosine + H+ + spermidine in the cytoplasm. spermidine synthase (EC 2.5.1.16), encoded by YPR069C.
- S-adenosylmethioninamine + spermidine -> 5'-S-methyl-5'-thioadenosine + H+ + spermine in the cytoplasm. spermine synthase (EC 2.5.1.22), encoded by YLR146C.
- ADP + TRX1 -> dADP + H2O + TRX1 disulphide in the cytoplasm. ribonucleotide reductase (EC 1.17.4.1), encoded by YER070W or YJL026W or YER070W.
- ADP + TRX1 -> dADP + H2O + TRX1 disulphide in the nucleus. ribonucleotide reductase (EC 1.17.4.1), encoded by YER070W or YJL026W or YER070W.
- CDP + TRX1 -> dCDP + H2O + TRX1 disulphide in the cytoplasm. ribonucleotide reductase (EC 1.17.4.1), encoded by YER070W or YJL026W or YER070W.
- CDP + TRX1 -> dCDP + H2O + TRX1 disulphide in the nucleus. ribonucleotide reductase (EC 1.17.4.1), encoded by YER070W or YJL026W or YER070W.
- GDP + TRX1 -> dGDP + H2O + TRX1 disulphide in the cytoplasm. ribonucleotide reductase (EC 1.17.4.1), encoded by YER070W or YJL026W or YER070W.
- GDP + TRX1 -> dGDP + H2O + TRX1 disulphide in the nucleus. ribonucleotide reductase (EC 1.17.4.1), encoded by YER070W or YJL026W or YER070W.